Caption: Schematic diagram of apoptotic signaling pathway. Apoptosis can be induced by the extrinsic or death receptor pathway and the intrinsic or mitochondrial pathway. The extrinsic pathway is initiated after an apoptotic ligand (e.g. FasL, TNF-α, TRAIL) binds to its death receptor. Subsequently, death-inducing signaling complex is formed resulting in caspase-8 activation. Caspase-8 activates effector caspases and triggers the terminal phase of the apoptotic cascade. The intrinsic pathway is initiated through wide range of none-receptor mediated stimuli (e.g. deprivation of growth factors, hypoxia, oxidative stress), resulting in changes of the mitochondrial membrane permeability. After its release from mitochondria, cytochrome c together with Apaf-1 and procaspases-9 forms an apoptosome, resulting in caspase-9 activation. Caspase-9 then activates effector caspases, such as caspase-3. AIF and EndoG are also released from mitochondria and translocate to cell nucleus where they cause DNA fragmentation, independently of caspase activation. Both extrinsic and intrinsic pathways converge on the same terminal pathway
Paper: Apoptosis in ischemic heart disease. Elena Teringova, et al. J Transl Med. 2017;15:87. PMC5412049, F1
Pathway figure: Schematic diagram of apoptotic signaling pathway
